RHEA:41756: 1-O-methyl-(9Z,12Z)-octadecadienoate + O2 = 1-O-methyl-(13S)-hydroperoxy-(9Z,11E)-octadecadienoate

Left side:
- 1-O-methyl-(9Z,12Z)-octadecadienoate [methyl linoleate]: CHEBI:69080; formula C19H34O2, charge 0; SMILES CCCCC/C=C\C/C=C\CCCCCCCC(=O)OC
- O2 [dioxygen]: CHEBI:15379; formula O2, charge 0; SMILES O=O
Right side:
- 1-O-methyl-(13S)-hydroperoxy-(9Z,11E)-octadecadienoate [13(S)-HPODE methyl ester]: CHEBI:78040; formula C19H34O4, charge 0; SMILES CCCCC[C@@H](/C=C/C=C\CCCCCCCC(=O)OC)OO
Reaction SMILES (left to right): CCCCC/C=C\C/C=C\CCCCCCCC(=O)OC.O=O>>CCCCC[C@@H](/C=C/C=C\CCCCCCCC(=O)OC)OO
Status: approved, chemically balanced.

Enzymes curated in Swiss-Prot (5 proteins, 3 organisms):
- Mus musculus (Mouse): Alox12b, Arachidonate 12-lipoxygenase, 12R-type (O70582; physiological direction left-to-right; experimental; PMID:16129665); Alox12e, Polyunsaturated fatty acid (12S)/(13S)-lipoxygenase, epidermal-type (P55249; physiological direction left-to-right; experimental; PMID:11256953)
- Homo sapiens (Human): ALOX12B, Arachidonate 12-lipoxygenase, 12R-type (O75342; physiological direction left-to-right; by similarity)
- Rattus norvegicus (Rat): Alox12e, Polyunsaturated fatty acid (12S)/(13S)-lipoxygenase, epidermal-type (D3ZQF9; physiological direction left-to-right; by similarity); Alox12b, Arachidonate 12-lipoxygenase, 12R-type (Q2KMM4; physiological direction left-to-right; by similarity)

Literature: PMID:16129665, PMID:11256953
